ARRB2 (Homo sapiens): relations recorded in PhosphoSitePlus

ARRB2 has its phosphorylation controlled by CSNK2A1 [PMID 11877451, 32863206]; MAPK1 [PMID 26324936]; MAPK3 [PMID 26324936].